# Il22ra1+Il20rb
Organism: Mus musculus

Ligands in cell-cell communication lists:
Il20 (Interleukin-20): listed by CellChatDB v2; IL10 signalling; secreted signaling; KEGG: mmu04060
Il24 (Interleukin-24): listed by CellChatDB v2; IL10 signalling; secreted signaling; KEGG: mmu04060